Pathway: gluconeogenesis
Organism: Oryctolagus cuniculus (Rabbit)

Class: Carbohydrate biosynthesis

Member: Fructose-bisphosphate aldolase B, gene ALDOB, UniProt P79226, EC 4.1.2.13
  beta-D-fructose 1,6-bisphosphate <=> D-glyceraldehyde 3-phosphate + dihydroxyacetone phosphate [RHEA:14729]
  beta-D-fructose 1-phosphate <=> D-glyceraldehyde + dihydroxyacetone phosphate [RHEA:30851]
  Location: Cytoplasm, cytosol. Cytoplasm, cytoskeleton, microtubule organizing center, centrosome, centriolar satellite
  Function: Catalyzes the aldol cleavage of fructose 1,6-biphosphate to form two triosephosphates dihydroxyacetone phosphate and D-glyceraldehyde 3-phosphate in glycolysis as well as the reverse stereospecific aldol addition reaction in gluconeogenesis. In fructolysis, metabolizes fructose 1-phosphate derived from the phosphorylation of dietary fructose by fructokinase into dihydroxyacetone phosphate and D-glyceraldehyde (By similarity). Acts as an adapter independently of its enzymatic activity, exerts a tumor suppressor role by stabilizing the ternary complex with G6PD and TP53 to inhibit G6PD activity and keep oxidative pentose phosphate metabolism in check (By similarity).
  Evidence for the pathway: by similarity
Member: Fructose-1,6-bisphosphatase 1, gene FBP1, UniProt P00637, EC 3.1.3.11
  beta-D-fructose 1,6-bisphosphate + H2O = beta-D-fructose 6-phosphate + phosphate [RHEA:11064] PMID:202200
  Cofactors: Mg(2+)
  Regulation: Subject to complex allosteric regulation. The enzyme can assume an active R-state, or an inactive T-state. Intermediate conformations may exist. AMP acts as an allosteric inhibitor. AMP binding affects the turnover of bound substrate and not the affinity for substrate. Fructose 2,6-bisphosphate acts as a competitive inhibitor. Fructose 2,6-bisphosphate and AMP have synergistic effects (By similarity).
Member: Fructose-1,6-bisphosphatase isozyme 2, gene FBP2, UniProt Q9N0J6, EC 3.1.3.11
  beta-D-fructose 1,6-bisphosphate + H2O = beta-D-fructose 6-phosphate + phosphate [RHEA:11064] PMID:12860378, PMID:15757649, PMID:17350621, PMID:18214967
  Cofactors: Mg(2+)
  Regulation: Subject to complex allosteric regulation. The enzyme can assume an active R-state, or an inactive T-state. Intermediate conformations may exist. AMP acts as an allosteric inhibitor. Fructose 2,6-bisphosphate acts as a competitive inhibitor. Strongly inhibited by Ca(2+).
  Location: Cell junction. Cytoplasm. Nucleus. Cytoplasm, myofibril, sarcomere, Z line
  Function: Catalyzes the hydrolysis of fructose 1,6-bisphosphate to fructose 6-phosphate in the presence of divalent cations and probably participates in glycogen synthesis from carbohydrate precursors, such as lactate.
Member: Triosephosphate isomerase, gene TPI1, UniProt P00939, EC 5.3.1.1, 4.2.3.3
  D-glyceraldehyde 3-phosphate <=> dihydroxyacetone phosphate [RHEA:18585] PMID:2021650
  dihydroxyacetone phosphate = methylglyoxal + phosphate [RHEA:17937] PMID:2021650
  Location: Cytoplasm
  Evidence for the pathway: by sequence model
